Candidate Homo sapiens genes, from OCR of the figure and alias matching: ARPP19, CDK1, MOS, MYT1

Caption: Revisiting MPF activation. MPF activation is initiated by the generation of a threshold level of active Cdk1 in response to progesterone. This step depends on the synthesis of Cyclin B and is negatively regulated by PKA. This starter amount of active Cdk1 phosphorylates its own regulatory enzymes, Cdc25 and Myt1, and induces the accumulation of Mos leading to the activation of the Mos/MAPK pathway. These reactions are under the control of PKA and are counteracted by PP2A. Therefore, the conversion of inactive pre-MPF into MPF cannot take place unless PP2A is inhibited. Gwl is activated by the threshold amount of Cdk1 activity. It phosphorylates ARPP19 at S67, leading to PP2A inhibition independently of PKA. The MPF auto-amplification loop then becomes independent of PKA activity and protein synthesis, irreversibly driving the cell into M-phase.
Paper: The phosphorylation of ARPP19 by Greatwall renders the auto-amplification of MPF independently of PKA in Xenopus oocytes. Aude Dupré, et al. J Cell Sci. 2013 Sep 1;126(17):3916-3926. PMC3757331, F8
Pathway figure: Revisiting MPF activation
